Equation: butane + NADH + O2 + H(+) = butan-1-ol + NAD(+) + H2O
Left side:
- butane: CHEBI:37808; formula C4H10, charge 0; SMILES CCCC
- NADH [NADH(2−)]: CHEBI:57945; formula C21H27N7O14P2, charge -2; SMILES NC(=O)C1=CN([C@@H]2O[C@H](COP(=O)([O-])OP(=O)([O-])OC[C@H]3O[C@@H](n4cnc5c(N)ncnc54)[C@H](O)[C@@H]3O)[C@@H](O)[C@H]2O)C=CC1
- O2 [dioxygen]: CHEBI:15379; formula O2, charge 0; SMILES O=O
- H(+) [hydron]: CHEBI:15378; formula H, charge 1; SMILES [H+]
Right side:
- butan-1-ol: CHEBI:28885; formula C4H10O, charge 0; SMILES CCCCO
- NAD(+) [NAD(1−)]: CHEBI:57540; formula C21H26N7O14P2, charge -1; SMILES NC(=O)c1ccc[n+]([C@@H]2O[C@H](COP(=O)([O-])OP(=O)([O-])OC[C@H]3O[C@@H](n4cnc5c(N)ncnc54)[C@H](O)[C@@H]3O)[C@@H](O)[C@H]2O)c1
- H2O [water]: CHEBI:15377; formula H2O, charge 0; SMILES O
Reaction SMILES (left to right): CCCC.NC(=O)C1=CN([C@@H]2O[C@H](COP(=O)([O-])OP(=O)([O-])OC[C@H]3O[C@@H](N4C=NC5=C4N=CN=C5N)[C@H](O)[C@@H]3O)[C@@H](O)[C@H]2O)C=CC1.O=O.[H+]>>CCCCO.NC(=O)C1=CC=C[N+]([C@@H]2O[C@H](COP(=O)([O-])OP(=O)([O-])OC[C@H]3O[C@@H](N4C=NC5=C4N=CN=C5N)[C@H](O)[C@@H]3O)[C@@H](O)[C@H]2O)=C1.[H]O[H]
Status: approved, chemically balanced.

Literature: PMID:17526838, PMID:18281403, PMID:12427952, PMID:19383682

Enzyme classification: EC 1.14.13.230, butane monooxygenase (soluble)
Cross-references: MetaCyc RXN-17638; KEGG R11448
Rhea entry RHEA:50000.
